MNXR199454: reaction in the MetaNetX namespace

Reaction: molnupiravir + H2O = 2-methylpropanoate + N(4)-hydroxycytidine + H(+)
Mass and charge balanced.
Compounds:
- molnupiravir (MNXM1130214; chebi:180653), C13H19N3O7, charge 0, SMILES CC(C)C(=O)OC[C@H]1O[C@@H](N2C=CC(=NO)NC2=O)[C@H](O)[C@@H]1O
- H2O (WATER; mnx:WATER), H2O, charge 0, SMILES [H]O[H]
- 2-methylpropanoate (MNXM1137660; chebi:48944), C4H7O2, charge -1, SMILES CC(C)C(=O)[O-]
- N(4)-hydroxycytidine (MNXM1373025; chebi:180654), C9H13N3O6, charge 0, SMILES O=C1NC(=NO)C=CN1[C@@H]1O[C@H](CO)[C@@H](O)[C@H]1O
- H(+) (MNXM1; mnx:PROTON), H, charge 1, SMILES [H+]

The same reaction in each source database:
- MetaCyc RXN-22656: molnupiravir + H2O => N4-hydroxycytidine + isobutanoate + H+
